3-Methylamino-L-alanine (cpd05206) in ModelSEED biochemistry

formula C4H10N2O2, charge 0, mass 118.0; SMILES C[NH2+]C[C@H](N)C(=O)[O-]; InChIKey UJVHVMNGOZXSOZ-VKHMYHEASA-N

Synonyms: (2S)-2-amino-3-(methylamino)propanoate; 3-(methylamino)-L-alanine; L-BMAA; L-alpha-amino-beta-(methylamino)propanoate; N-beta-methylamino-L-alanine; beta-(methylamino)-L-alanine; beta-N-methylamino-L-alanine

KEGG C08291; MetaCyc CPD-19642

Formed in:
- S-Adenosyl-L-methionine + L-2,3-Diaminopropionate <=> S-Adenosyl-homocysteine + H+ + 3-Methylamino-L-alanine (rxn58992)
- Aminated-Amine-Donors + 3-(methylamino)-2-oxopropanoate <=> 3-Methylamino-L-alanine + Deaminated-Amine-Donors (rxn59939)
- H+ + (2S)-2-(carboxyamino)-3-(methylamino)propanoate => CO2 + 3-Methylamino-L-alanine (rxn60712)